Pathway figure: Coordination of developmental signalling pathways by USP9X
Paper: La FAM fatale: USP9X in development and disease. Mariyam Murtaza, et al. Cell Mol Life Sci. 2015;72(11):2075-2089. PMC4427618, F2
Possible Homo sapiens genes, matched automatically to the figure's text: EGF, SMURF1, ITCH, USP9X, MTOR, RICTOR, SMAD4, MIB1

Caption: Coordination of developmental signalling pathways by USP9X. Interactors of USP9X (hexagons) are key regulators, or signal transduction molecules, of signalling pathways important for many aspects of embryogenesis. In Notch signalling (orange), USP9X is required in the signal sending cells to antagonise the proteasomal degradation of both Mind bomb1 (MIB1) and Epsin1, which control key endocytic events of Notch ligands (Delta, Serrate and Lag2; DSL) required for signalling competence. In EGF signalling (dark blue), USP9X protects ITCH from proteasomal degradation, which then inhibits the delivery of the EGF receptor to the lysosome and hence promotes signalling output. USP9X interacts with multiple components of the mTOR signalling pathway (green) including mTOR, Raptor and Rictor. Although the direct consequence of these interactions is unknown, Usp9x negatively regulates the signalling output of the two mTOR signalling complexes, mTORC1 and 2. USP9X can promote canonical Wnt signalling (light blue) by protecting the central signal transduction component β-catenin (βcat) from proteasomal degradation, thus promoting its accumulation, which is associated with nuclear translocation. USP9X can also affect TGFβ signalling (purple) both positively and negatively. USP9X protects SMURF1 from proteasomal degradation, which enables it to directly downregulate TGFβ receptors from the cell surface. In contrast, USP9X promotes TGFβ signalling by reversing the effects of mono-ubiquitylation of the common Smad4, which inhibits its ability to form signal transducing complexes with receptor SMADs (R SMAD). Adding further complexity, USP9X substrates can themselves regulate multiple signalling pathways, for example ITCH also negatively regulates Notch and Wnt signalling (dark blue dotted lines), whilst SMURF1 also negatively regulates Wnt signalling (purple dotted lines)
